A drug

[Properties]
Formula: C22H29ClO5
Exact mass: 408.1704
Mol weight: 408.9157

[Efficacy]
Anti-inflammatory, Glucocorticoid receptor agonist

[Targets]
NR3C1 (GR)

[Pathways of the targets]
Neuroactive ligand-receptor interaction (hsa04080)

[Interactions]
Drug interaction

[Class]
Anti-inflammatory
DG01955  Corticosteroid
DG02068  Glucocorticoid

This drug is Beclometasone (INN).
KEGG drug D07495
Also called: Beclometason (TN)

[Classification]
Anatomical Therapeutic Chemical (ATC) classification > A ALIMENTARY TRACT AND METABOLISM > A07 ANTIDIARRHEALS, INTESTINAL ANTIINFLAMMATORY/ANTIINFECTIVE AGENTS > A07E INTESTINAL ANTIINFLAMMATORY AGENTS > A07EA Corticosteroids acting locally > A07EA07 Beclometasone
Anatomical Therapeutic Chemical (ATC) classification > D DERMATOLOGICALS > D07 CORTICOSTEROIDS, DERMATOLOGICAL PREPARATIONS > D07A CORTICOSTEROIDS, PLAIN > D07AC Corticosteroids, potent (group III) > D07AC15 Beclometasone
Anatomical Therapeutic Chemical (ATC) classification > R RESPIRATORY SYSTEM > R01 NASAL PREPARATIONS > R01A DECONGESTANTS AND OTHER NASAL PREPARATIONS FOR TOPICAL USE > R01AD Corticosteroids > R01AD01 Beclometasone
Anatomical Therapeutic Chemical (ATC) classification > R RESPIRATORY SYSTEM > R03 DRUGS FOR OBSTRUCTIVE AIRWAY DISEASES > R03B OTHER DRUGS FOR OBSTRUCTIVE AIRWAY DISEASES, INHALANTS > R03BA Glucocorticoids > R03BA01 Beclometasone
Drug groups > Anti-inflammatory > DG01955  Corticosteroid > DG02068  Glucocorticoid > DG00097  Beclometasone
Target-based classification of drugs > Nuclear receptors > Estrogen like receptors > 3-Ketosteroid receptor > NR3C1 (GR)

[Comment]
Same as: C06842
ATC code: A07EA07 D07AC15 R01AD01 R03BA01
Chemical structure group: DG00097
Product (DG00097): D00689<JP/US> D11572<US>

[Cross-references]
CAS: 4419-39-0
PubChem: 51091820
ChEBI: 3001
PDB-CCD: GXR[PDBj]
LigandBox: D07495
NIKKAJI: J8.720C
